USP10: innate immunity interactions
Curated in InnateDB. Organism: Homo sapiens.

USP10 interacts with TBX21 (physical association). affinity chromatography technology, PMID 24845384; anti bait coimmunoprecipitation, T cell, PMID 24845384